Regulon: GalR regulon
Species: Streptococcus mitis B6
Database: RegPrecise 3
Biological process: Galactose utilization
Effector: Galactose
Regulator family: LacI
Regulator locus tag: smi_0519
Regulog: GalR - Streptococcaceae
Regulator type: Transcription factor
Regulation mode: repressor
Size: 3 genes in 2 operons
Method: comparative genomics reconstruction; positions are relative to the first gene's start codon

Regulated operons:
- galK-galT. Site: GATAGTTTAGTAAAAGTTT at -115 (score 5.5). Genes: galK (smi_0520): Galactokinase (EC 2.7.1.6); galT (smi_0521): Galactose-1-phosphate uridylyltransferase (EC 2.7.7.10).
- galR. Site: AAACTTTTACTAAACTATC at -67 (score 5.4). Genes: galR (smi_0519): Galactose utilization transcriptional regulator GalR, LacI family.
